LINGO1 (leucine rich repeat and Ig domain containing 1)
Signalling relations curated in SPIKE. Organism: Homo sapiens.

- Interacts with: EFEMP2 (IP) [PMID 16189514, 16713569]; FBXW7 (IP) [PMID 16169070]; KRTAP4-12 (IP) [PMID 16189514, 16713569]